CDK5RAP2: pathway-derived functional interactions
Reactome functional interaction network. Organism: Homo sapiens.

CDK5RAP2 acts on [catalysis] RAB8A.
CDK5RAP2 is acted on by [activation] SEPTIN2.
CDK5RAP2 is acted on by [catalysis, same complex, shared input] PLK1.
CDK5RAP2 is acted on by [expression control] YY1.
CDK5RAP2 is functionally linked, without direction, to [same complex, shared input] AHI1, AJUBA, B9D1, B9D2, BORA, C2CD3, CC2D2A, CEP164, CEP83, CEP89, FBF1, HMMR, MARK4, MKS1, MZT1, MZT2A, MZT2B, NEDD1, NME7, NPHP1, NPHP4, NUMA1, RAB11A, RAB3IP, RPGRIP1L, SCLT1, TCTN1, TCTN2, TCTN3, TMEM216, TMEM67, TPX2, TTBK2, TUBG1, TUBG2, TUBGCP2, TUBGCP3, TUBGCP4, TUBGCP5, TUBGCP6.
CDK5RAP2 is functionally linked, without direction, to [same complex] ACTR1A, AKAP9, ALMS1, AURKA, CCP110, CDK1, CEP131, CEP135, CEP152, CEP162, CEP192, CEP250, CEP290, CEP41, CEP43, CEP57, CEP63, CEP70, CEP72, CEP76, CEP78, CEP97, CETN2, CKAP5, CLASP1, CNTRL, CPAP, CSNK1D, CSNK1E, DCTN1, DCTN2, DCTN3, DYNC1H1, DYNC1I2, DYNLL1, HAUS1, HAUS2, HAUS3, HAUS4, HAUS5, HAUS6, HAUS7, HAUS8, HSP90AA1, IQCB1, KIF24, MAPRE1, NDE1, NEK2, NINL, ODF2, OFD1, PAFAH1B1, PCM1, PCNT, PLK4, PPP2R1A, PRKACA, PRKAR2B, SDCCAG8, SFI1, SSNA1, TUBA1A, TUBA4A, TUBB, TUBB4A, TUBB4B, YWHAE, YWHAG.